PGF2a (Prostaglandin F2a)
Signalling relations curated in SPIKE. Organism: Homo sapiens.

Upstream: PTGS2 activates (+) PGF2a [Naor 2007, PMID 17138645]
Downstream: PGF2a activates (+) GPCR by physical interaction, acting on WHRN [Arvisais 2006, PMID 16816403]